RGD1 (SGD:S000000464)
Organism: Saccharomyces cerevisiae S288C
Type: Gene Ontology causal activity model

Annotated activities:
- RGD1 has GTPase activator activity [PMID 10526184]
- RGD1 acts in response to osmotic stress [PMID 10590461]
- RGD1 acts in response to acidic pH [PMID 16087742]
- RGD1 acts causally upstream of or within positive regulation of autophagy (part of cellular response to nitrogen starvation) [PMID 40365021]
- RGD1 has phosphatidylinositol-3,5-bisphosphate binding [PMID 18845541]
- RGD1 has phosphatidylinositol-3-phosphate binding [PMID 18845541]
- RGD1 has phosphatidylinositol-4,5-bisphosphate binding [PMID 25620000]
- RGD1 has phosphatidylinositol-4-phosphate binding [PMID 18845541]
- RGD1 has phosphatidylinositol-5-phosphate binding [PMID 18845541]
Other statements:
- RGD1 (located in actin cortical patch) [PMID 10931290]
- RGD1 (located in cellular bud) [PMID 10931290]
- RGD1 (located in mating projection tip) [PMID 19053807]
- RGD1 (located in prospore membrane) [PMID 24390141]